C1b-C1b:O1a+*-*+Z:C1y-C1y
KEGG reaction class RC01243 (atom-type changes at the reaction centre, the different atoms and the matched atoms)

## Substrate-product pairs
  Adenosine / Se-Adenosyl-L-selenohomocysteine
